RHEA:55260: 2 1,2-di-(9Z-octadecenoyl)-sn-glycero-3-phosphoethanolamine = N,1,2-tri-(9Z-octadecenoyl)-sn-glycero-3-phosphoethanolamine + 2-(9Z-octadecenoyl)-sn-glycero-3-phosphoethanolamine + H(+)

Left side:
- 2 x 1,2-di-(9Z-octadecenoyl)-sn-glycero-3-phosphoethanolamine [1,2-dioleoyl-sn-glycero-3-phosphoethanolamine zwitterion]: CHEBI:74986; formula C41H78NO8P, charge 0; SMILES CCCCCCCC/C=C\CCCCCCCC(=O)OC[C@H](COP(=O)([O-])OCC[NH3+])OC(=O)CCCCCCC/C=C\CCCCCCCC
Right side:
- N,1,2-tri-(9Z-octadecenoyl)-sn-glycero-3-phosphoethanolamine [N,1,2-trioleoyl-sn-glycero-3-phosphoethanolamine(1−)]: CHEBI:85291; formula C59H109NO9P, charge -1; SMILES CCCCCCCC/C=C\CCCCCCCC(=O)NCCOP(=O)([O-])OC[C@@H](COC(=O)CCCCCCC/C=C\CCCCCCCC)OC(=O)CCCCCCC/C=C\CCCCCCCC
- 2-(9Z-octadecenoyl)-sn-glycero-3-phosphoethanolamine [2-oleoyl-sn-glycero-3-phosphoethanolamine zwitterion]: CHEBI:76088; formula C23H46NO7P, charge 0; SMILES CCCCCCCC/C=C\CCCCCCCC(=O)O[C@H](CO)COP(=O)([O-])OCC[NH3+]
- H(+) [hydron]: CHEBI:15378; formula H, charge 1; SMILES [H+]
Reaction SMILES (left to right): CCCCCCCC/C=C\CCCCCCCC(=O)OC[C@H](COP(=O)([O-])OCC[NH3+])OC(=O)CCCCCCC/C=C\CCCCCCCC.CCCCCCCC/C=C\CCCCCCCC(=O)OC[C@H](COP(=O)([O-])OCC[NH3+])OC(=O)CCCCCCC/C=C\CCCCCCCC>>CCCCCCCC/C=C\CCCCCCCC(=O)NCCOP(=O)([O-])OC[C@@H](COC(=O)CCCCCCC/C=C\CCCCCCCC)OC(=O)CCCCCCC/C=C\CCCCCCCC.CCCCCCCC/C=C\CCCCCCCC(=O)O[C@H](CO)COP(=O)([O-])OCC[NH3+].[H+]
Status: approved, chemically balanced.

Enzymes curated in Swiss-Prot (2 proteins, 2 organisms):
- Mus musculus (Mouse): Pla2g4e, Cytosolic phospholipase A2 epsilon (Q50L42; physiological direction left-to-right; experimental; PMID:27399000)
- Homo sapiens (Human): PLA2G4E, Cytosolic phospholipase A2 epsilon (Q3MJ16; physiological direction left-to-right; by similarity)

Literature: PMID:27399000
